EC 4.6.1.1: adenylate cyclase (BRENDA) (part 7 of 25)
Reaction: ATP = 3',5'-cyclic AMP + diphosphate

Metals and ions (continued):
- Mn2+; Alternaria solani, Bos taurus, Escherichia coli, Glutamicibacter nicotianae, Neurospora crassa, Amylomyces rouxii, Homo sapiens, Plasmodium falciparum, Gallus gallus, Rattus norvegicus, Sus scrofa, Cavia porcellus, Nocardia erythropolis, Carassius auratus, Mycobacterium tuberculosis, Mus musculus, Mycobacterium avium, Synechocystis sp. PCC 6803, Synechocystis sp., Strongylocentrotus purpuratus, Bordetella pertussis, Canis lupus familiaris [Jayaswal 1985, Yeager 1985, Wolff 1985, Yang 1983, Reig 1982, Cantore 1982, Read 1991, Gidwitz 1980, Neer 1978, Forsyth 1978, Wedner 1977, Braun 1991, Herman 1976, Tao 1974, Drummond 1974, Takai 1974, Ide 1971, Kirkham 1993, Shenoy 2003, Gille 2005, Jaleel 2004, Shenoy 2005, Masuda 2004, Masuda 2005, Ketkar 2006]
- Mn2+; further papers [Beltran 2007, Hammer 2006, Xie 2006, Findeisen 2007, Goettle 2007, Sinha 2007]
- Mn2+ (1 mM, 47fold activation); Mycobacterium tuberculosis [Reddy 2001]
- Mn2+ (1 mM, strong activation); Arthrospira platensis [Kasahara 2001]
- Mn2+ (10 mM, 50fold increase in activity, recombinant CyaB1-maltose binding protein fusion); Anabaena sp. [Tada 2001]
- Mn2+ (5 mM, activates sAC); Mus musculus, Rattus norvegicus [Jaiswal 2001]
- Mn2+ (8-10fold higher activity than in the presence of Mg2+); Trypanosoma cruzi [D'Angelo 2002]
- Mn2+ (Rv1900c); Mycobacterium tuberculosis [Sinha 2007]
- Mn2+ (activates); Rattus norvegicus [Tesmer 1999]
- Mn2+ (activates the soluble isozyme); Solanum tuberosum, Nicotiana tabacum, Medicago sativa, Bryum argenteum [Lomovatskaya 2008]
- Mn2+ (activation of recombinant cyaB1 AC); Anabaena sp. [Kanacher 2002]
- Mn2+ (catalytic heterodimer VC1-IIC2); Rattus norvegicus, Canis lupus familiaris [Mou 2006]
- Mn2+ (dependent on); Mycobacterium tuberculosis [Abdel Motaal 2006]
- Mn2+ (maximum activity at 1 mM and 3 mM Mn2+, respectively); Plasmodium falciparum [Muhia 2003]
- Mn2+ (may replace Mg2+); Oryctolagus cuniculus [Erdorf 2011]
- Mn2+ (optimum activity at 10 mM); Plasmodium falciparum [Salazar 2012]
- Mn2+ (prefered by sAC); Rattus norvegicus [Willoughby 2007]
- Mn2+ (required); Homo sapiens [Pinto 2011]
- Mn2+ (required for activity); Homo sapiens, Rattus norvegicus [Litvin 2003, Buck 1999]
- Mn2+ (required for activity by the transmembrane isozyme); Rattus norvegicus [Lomovatskaya 2008]
- Mn2+ (required, the enzyme has higher specific activity for Mn2+-ATP versus Mg2+-ATP); Pseudomonas aeruginosa [Fulcher 2010]
- Mn2+ (requires Mg2+ or Mn2+ as cofactors); Homo sapiens [Mou 2009]
- Mn2+ (the wild type enzyme is about 2.5fold more active with saturating Mg2+ than with saturating Mn2+); Yersinia pestis [Gallagher 2011]
- NaF (activates); Homo sapiens [Kloster 2008]
- Zn2+; Alternaria solani, Glutamicibacter nicotianae [Jayaswal 1985, Takai 1974]

Activators (+):
- 2-4fold enhancement of adenylate cyclase activity by the histidine kinase-receiver system, histidine kinase domain autophosphorylates on His572, subsequently the phosphate is transferred to the second receiver domain Asp895, which is adjacent to the CHD domain; Arthrospira platensis [Linder 2006]
- GAF domains bind cAMP and thereby increase the adenylate cyclase activity 27fold, thus functioning as an autoactivating switch and creating a feed-forward stimulatory mechanism; Nostoc sp. PCC 7120 = FACHB-418 [Linder 2006]
- HAMP domain of Rv3645 activates adenylyl cyclase activity; Mycobacterium tuberculosis [Shenoy 2006]
- Ras-GTP and mediates activation of the AC; Ustilago maydis [Linder 2006]
- Rv1264 is a pH-regulated enzyme; Mycobacterium tuberculosis [Sinha 2007]
- activity of Rv1264 is be regulated by pH; Mycobacterium tuberculosis [Shenoy 2006]
- acute activation of cannabinoid receptor 1 leads to stimulation of isoenzymes AC II, AC IV and AC VII; Homo sapiens [Rhee 2000]
- adenylyl cyclase isoenzyme IX is not activated by forskolin; Homo sapiens [Asboth 2001]
- binding of agonists to receptors leads to the activation of G proteins, which in turn activate adenylyl cyclase, overview; Homo sapiens [Dwivedi 2008]
- blue-light irradiation activates the AC 80fold; Euglena gracilis [Linder 2006]
- cholera toxin, KN-62, phorbol-12-myristate-13-acetate and BAPTA-am or a combination of 3 mM EGTA plus BAPTA-am have no effect on cAMP concentrations; Bos taurus [Lastro 2006]
- chronic treatment with mu-opioid agonists leads to upregulation of the of the cAMP-signalling pathway; Rattus norvegicus [Mostany 2008]
- completely insensitiv to forskolin and GTPgammaS; Rattus norvegicus [Buck 1999]
- cytosolic regulator of AC essential for activation of ACA, ACG is activated by high osmolarity; Dictyostelium discoideum [Linder 2006]
- delta-opoid receptor activation sensitizes subsequent stimulation of AC6 signaling and enhances AC6 phosphorylation; Cricetulus griseus [Beazely 2006]
- in hypoxia isozyme ACVII expression is enhanced in wild-type retinas and it is further increased in sst2-lacking retinas, whereas in sst2 overexpressing retinas the increase of ACVII is lower than in wild-type retinas, overview; Mus musculus [Ristori 2008]
- insensitive to either Ca2+ or betagamma subunits of G-proteins; Homo sapiens [Bernatchez 2003]
- is activated by different host cell factors and is inactive until injected into the host cell; Pseudomonas aeruginosa, Bordetella pertussis, Bacillus anthracis [Sinha 2007]
- isoenzyme AC9 is not activated by forskolin; Mus musculus [Defer 2000]
- isoforms AC6, AC7 and AC9 are not significantly stimulated by 1,2,4-butanetriol and 1,2,3,4-butanetetraol; Homo sapiens [Hasanuzzaman 2010]
- isozyme AC8 is neither stimulated by Gs nor inhibited by Gi; Mus musculus [Zhang 2008]
- measurement of dopamine receptor agonist activation in a competitive assay with antagonists, e.g. SCH23390, overview; Rattus norvegicus [Vonk 2008]
- neither ionomycin nor thapsigargin activate; Apis mellifera [Wachten 2006]
- netrin-1 does not alter cAMP levels in axons attracted by this cue; Rattus norvegicus, Mus musculus [Moore 2008]
- no activation by histamine, glucagon, neuropeptide Y, and serotonin; Mus musculus [Goettle 2009]
- no activation of the soluble isozyme by GTP, guanosine 5'(betagamma-imido)-triphosphate, forskolin, fluorde, and cholera toxin. The transmembrane isozyme is induced by light, overview; Medicago sativa [Lomovatskaya 2008]
- no activation of the soluble isozyme by the transmembrane isozyme-specific activator forskolin; Rattus norvegicus [Farrell 2008b]
- no stimulation by sphingosine 1-phosphate in HEK 293 cells but synergistic effect on isoproterenol activation, overview; Homo sapiens [Jiang 2008]
- not activated by HCO3-; Anabaena sp., Synechocystis sp. [Hammer 2006]
- not activated by cAMP; Anabaena sp. [Tada 2001]
- not activated by forsoklin; Pocillopora damicornis, Acropora digitifera [Barott 2013]
- not activated by histamine and 5-HT; Oryctolagus cuniculus [Erdorf 2011]
- not stimulated by calcium, bicarbonate and forskolin; Mycobacterium avium [Shenoy 2005]
- phosphorylation of a C-terminally located threonine residue increases activity of AC2 in intact HEK-293 cells; Homo sapiens [Antoni 2006]
- prior activation of AC8 is not strictly necessary to observe Ca2+-driven cAMP dynamics. Nevertheless, amplitude of the transients is enhanced when AC8 is stimulated; Homo sapiens [Willoughby 2006]
- prolonged depolorization of cells, in the absence of Ca2+ leads to an increase in cAMP accumulation; Rattus norvegicus [Willoughby 2007]
- regulatory domain of Rv1264 regulates AC activity in a pH-dependent manner, activated at acidic pH due to pH-dependent structural transitions of the Rv1264 dimer, strongly activated by the addition of fatty acids, oleic acid may serve as a hinge; Mycobacterium tuberculosis [Findeisen 2007]
- superactivation method for the isozymes, overview; Mus musculus [Mann 2008]
- the soluble isozyme is insensitive to the regulation by forskolin and G proteins, but seems to be activated by a proteolytic mechanism; Rattus norvegicus [Lomovatskaya 2008]
- the transmembrane isozyme is induced by light, overview; Nicotiana tabacum, Bryum argenteum [Lomovatskaya 2008]
- the transmembrane isozyme is induced by light, overview, lipopolysaacharides differentially affect the soluble and transmembrane isozymes in nuclei and chloroplasts; Solanum tuberosum [Lomovatskaya 2008]
- the upstream regulator of Cyr1p, RAS1, is required for optimal response of the organism to synthetic muramyl dipeptides; Candida albicans [Xu 2008]
- two signals activate the single, class IIId AC in vivo, a shift from carbohydrate-free to glucose-containing medium and an intracellular acidification upon carbon starvation; Saccharomyces cerevisiae [Linder 2006]
- unsaturated fatty acids strongly stimulate Rv2212 activity by increasing substrate affinity, greatly enhance the pH sensitivity, thus converting Rv2212 to a pH sensor adenylyl cyclasemore. At 1 mM, D-galactose, D-mannose, L-arabinose, L-rhamnose, D-glucose, D-fructose, fructose 1,6-bisphosphate, glucose 6-phosphate, DL-threonine, L-isoleucine, L-valine, L-asparagine, L-histidine, L-aspartic acid, D-alanine, L-alanine, L-cysteine, L-leucine, glycine, sodium chloride, potassium chloride, sodium citrate, sodium acetate, sodium bicarbonate, NADH, glyoxylic acid, alpha-ketoglutarate, pyruvate and phosphoenolpyruvate do not significantly affect activity of the holoenzyme; Mycobacterium tuberculosis [Abdel Motaal 2006]
- 1,2,3-propanetriol (isoform AC6 shows about 10% stimulation of activity with 100 mM 1,2,3-propanetriol, isoform AC7 shows about 18% stimulation of activity with 100 mM 1,2,3-propanetriol, isoform AC9 shows about 15% stimulation of activity with 100 mM 1,2,3-propanetriol); Homo sapiens [Hasanuzzaman 2010]
- 1,2-Butanediol (isoform AC6 shows about 37% stimulation of activity with 100 mM 1,2-butanediol, isoform AC7 shows about 38% stimulation of activity with 100 mM 1,2-butanediol, isoform AC9 shows about 32% stimulation of activity with 100 mM 1,2-butanediol); Homo sapiens [Hasanuzzaman 2010]
- 1,3-butanediol (isoforms AC6 and AC7 show about 22% stimulation of activity with 100 mM 1,3-butanediol, isoform AC9 shows about 17% stimulation of activity with 100 mM 1,3-butanediol); Homo sapiens [Hasanuzzaman 2010]
- 1,3-Propanediol (isoform AC6 shows about 17% stimulation of activity with 100 mM 1,3-propanediol, isoform AC7 shows about 20% stimulation of activity with 100 mM 1,3-propanediol, isoform AC9 shows about 17% stimulation of activity with 100 mM 1,3-propanediol); Homo sapiens [Hasanuzzaman 2010]
- 1,4-Butanediol (isoform AC6 shows about 30% stimulation of activity with 100 mM 1,4-butanediol, isoform AC7 shows about 25% stimulation of activity with 100 mM 1,4-butanediol, isoform AC9 shows about 40% stimulation of activity with 100 mM 1,4-butanediol); Homo sapiens [Hasanuzzaman 2010]
- 1,6-anhydro-MurNAc-L-Ala-D-Glu; Candida albicans [Xu 2008]
- 1-butanol (isoform AC6 shows about 85% stimulation of activity with 100 mM 1-butanol, isoform AC7 shows about 110% stimulation of activity with 100 mM 1-butanol, isoform AC9 shows about 105% stimulation of activity with 100 mM 1-butanol); Homo sapiens [Hasanuzzaman 2010]
- 1-propanol (isoform AC6 shows about 31% stimulation of activity with 100 mM 1-propanol, isoform AC7 shows about 50% stimulation of activity with 100 mM 1-propanol, isoform AC9 shows about 44% stimulation of activity with 100 mM 1-propanol); Homo sapiens [Hasanuzzaman 2010]
- 2,3-Butanediol (isoform AC6 shows about 30% stimulation of activity with 100 mM 2,3-butanediol, isoform AC7 shows about 35% stimulation of activity with 100 mM 2,3-butanediol, isoform AC9 shows about 41% stimulation of activity with 100 mM 2,3-butanediol); Homo sapiens [Hasanuzzaman 2010]
- 2-butanol (isoform AC6 shows about 60% stimulation of activity with 100 mM 2-butanol, isoform AC7 shows about 70% stimulation of activity with 100 mM 2-butanol, isoform AC9 shows about 60% stimulation of activity with 100 mM 2-butanol); Homo sapiens [Hasanuzzaman 2010]
- 2-propanol (isoform AC6 shows about 20% stimulation of activity with 100 mM 2-propanol, isoform AC7 shows about 35% stimulation of activity with 100 mM 2-propanol, isoform AC9 shows about 40% stimulation of activity with 100 mM 2-propanol); Homo sapiens [Hasanuzzaman 2010]
- 5'-guanylimidodiphosphate (activation); Bos taurus, Neurospora crassa [Yeager 1985, Reig 1982]
- 5,5'-dimethyl-1,2-bis-(2-aminophenoxy)-ethane-N,N,N',N'-tetra-acetic acid (cytosolic calcium chelator, reduces isolated juxtaglomerular intracellular calcium, allowing an increased activity of the calcium-inhibitable isoform adenylyl cyclase-V, stimulates both cAMP and renin release); Mus musculus [Ortiz-Capisano 2007b]
- 5,5'-dimethyl-1,2-bis-(2-aminophenoxy)-ethane-N,N,N',N'-tetra-acetic acid (decreases intracellular calcium, stimulates adenylyl cyclase, increases intracellular cAMP content by 125% and basal renin by 182%); Mus musculus [Ortiz-Capisano 2007a]
- 5-CT (h5-HT6/rAC2 cell line highly responsive); Rattus norvegicus [Nawoschik 2007]
- 5-HT (h5-HT6/rAC2 cell line highly responsive); Rattus norvegicus [Nawoschik 2007]
- 5-hydroxytryptamine (stimulation of enzyme activity up to 2.5fold); Mytilus galloprovincialis [Fabbri 2006]
- [8-arginine]vasopressin (0.01 mM [8-arginine]vasopressin significantly activates cortical and medulla adenylyl cyclase); Oryctolagus cuniculus [Erdorf 2011]
- A-77636 (a dopamine receptor agonist, the activation by can be reversed by D1-receptor antagonists SCH23390, SKF83566, and butaclamol); Rattus norvegicus [Vonk 2008]
- A23187 (activates isozymes AC-I and AC-III); Mus musculus [Mann 2008]
- A2B adenosine receptor (activates the enzyme and regulates its activity and the cAMP signaling pathway in mast and microvascular cell, role of the C-terminus of the A2B receptor in stimulation of adenylate cyclase, which is important for A2B receptor coupling to Gs-adenylate cyclase, overview); Cricetulus griseus, Homo sapiens [Ryzhov 2009]
- A2bR; Homo sapiens [Kolachala 2006]
- A2bR (cAMP production induced only in cells transfected with A2bR); Cricetulus griseus [Kolachala 2006]
- acetazolamide (when apical membrane insertion of the vacuolar proton pumping ATPase is stimulated by treatment with acetazolamide, sAC is also concentrated in the apical membrane of A-intercalated cells); Rattus norvegicus [Paunescu 2008]
- adrenaline (stimulates adenylate cyclase activity); Rattus norvegicus [Bennun 2010]
- alamethicin (activation); Rattus norvegicus [Sethi 1993]
- alpha subunit of the guanine-nucleotide binding regulatory protein (activation); Mammalia, Rattus norvegicus, Bos taurus [Dessauer 1996, Feinstein 1991, Tang 1991]
- arachidonic acid (strong activation at 0.1 mM); Mycobacterium tuberculosis [Abdel Motaal 2006]
- atropin C (activation); Bordetella pertussis [Wolff 1980]
- bacterial peptidoglycan (direct activation of Cyr1p); Candida albicans [Xu 2008]
- bicarbonate; Rattus norvegicus, Arthrospira platensis [Paunescu 2008, Sinha 2007]
- bicarbonate (1.36fold stimualtion of activity at 40 mM); Acropora digitifera [Barott 2013]
- bicarbonate (1.63fold stimualtion of activity at 40 mM); Pocillopora damicornis [Barott 2013]
- bicarbonate (50 mM stimulate sAC activity 2fold); Strongylocentrotus purpuratus [Beltran 2007]
- bicarbonate (activates CyaB1 2.5fold); Nostoc sp. PCC 7120 = FACHB-418 [Linder 2006]
- bicarbonate (activates sAC in vivo and in vitro in a pH-dependent manner); Rattus norvegicus [Willoughby 2007]
- bicarbonate (stimulates 2.5fold); Arthrospira platensis [Linder 2006]
- bicarbonate (stimulates purified Rv1319c catalytic domain); Mycobacterium tuberculosis [Shenoy 2006]
- BIM-1 (specific protein-kinase C inhibitor, significantly increases cumulus cell cAMP concentrations); Bos taurus [Lastro 2006]
- bovine serum albumin (stimulation); Rattus norvegicus [Braun 1991]
- Brij 35; Mycobacterium tuberculosis [Abdel Motaal 2006]
- Ca2+; Apis mellifera [Wachten 2006]
- Calmodulin; Bordetella pertussis, Homo sapiens, Rattus norvegicus, Drosophila sp. (in: flies) [Gallay 2004, Bernatchez 2003, Linder 2006, Goettle 2007, Willoughby 2007]
- Calmodulin (AC1 activity is regulated by both Ca2+/calmodulin and G proteins); Mus musculus [Zhang 2008]
- Calmodulin (Ca2+ stimulates transmembrane isozyme AC8 via calmodulin); Rattus norvegicus [Martin 2009]
- Calmodulin (Ca2+/calmodulin enhance cAMP production through AC9); Mus musculus [Antoni 2006]
- Calmodulin (Ca2+/calmodulin-stimulated isozyme AC1); Mus musculus [Krishnan 2008]
- Calmodulin (Ca2+/calmodulin-stimulated isozyme AC8); Mus musculus [Krishnan 2008]
- Calmodulin (a second isoform- and regulator-specific contact site in C2 is necessary to render enzyme activity susceptible to calmodulin modulation. In addition to the PFAHL-motif in C1b of ACII, calmodulin requires not only the Ca2+-independent AC28-region in C1b but also a Ca2+-dependent domain in C2a of ACI with the VLG-loop to stimulate this adenylyl cyclase isoform); Bos taurus [Diel 2008]
- Calmodulin (activates); Mus musculus [Jackson 2009]
- Calmodulin (activates isozyme AC1); Mus musculus [Wang 2008]
- Calmodulin (activates isozyme AC8); Mus musculus [Wang 2008]

References:
[Jayaswal 1985] Jayaswal, R.K.; Bressan, R.A.; Handa, A.K. Adenylate cyclase form the phytopathogenic fungus Alternaria solani (1985), FEMS Microbiol. Lett., 27, 313-318.
[Yeager 1985] Yeager, R.E.; Heideman, W.; Rosenberg, G.B.; Storm, D.R. Purification of the calmodulin-sensitive adenylate cyclase from bovine cerebral cortex (1985), Biochemistry, 24, 3776-3783.
[Wolff 1985] Wolff, J.; Cook, G.H. Microtubule-associated adenylate cyclase (1985), Biochim. Biophys. Acta, 844, 34-41.
[Yang 1983] Yang, J.K.; Epstein, W. Purification and characterization of adenylate cyclase from Escherichia coli K12 (1983), J. Biol. Chem., 258, 3750-3758.
[Reig 1982] Reig, J.A.; Kornbliht, A.R.; Flawia, M.M.; Torres, H.N. Soluble adenylate cyclase activity in Neurospora crassa (1982), Biochem. J., 207, 43-49.
[Cantore 1982] Cantore, M.L.; Passeron, S. Kinetic properties, solubilization, and molecular characterization of Mucor rouxii adenylate cyclase (1982), Arch. Biochem. Biophys., 219, 1-11.
[Dessauer 1996] Dessauer, C.W.; Gilman, A.G. Purification and characterization of a soluble form of mammalian adenylyl cyclase (1996), J. Biol. Chem., 271, 16967-16974.
[Read 1991] Read, L.K.; Mikkelsen, R.B. Plasmodium falciparum-infected erythrocytes contain an adenylate cyclase with properties which differ from those of the host enzyme (1991), Mol. Biochem. Parasitol., 45, 109-120.
[Gidwitz 1980] Gidwitz, S.; Toscano, W.A.; Toscano, D.G.; Weber, M.J.; Storm, D.R. A comparison between adenylate cyclase solubilized from normal and Rous sarcoma virus-transformed chicken embryo fibroblasts (1980), Biochim. Biophys. Acta, 627, 1-16.
[Neer 1978] Neer, E.J. Physical and functional properties of adenylate cyclase from mature rat testis (1978), J. Biol. Chem., 253, 5808-5812.
[Forsyth 1978] Forsyth, G.W.; Hamilton, D.L.; Goertz, K.E.; Oliphant, L.W. Some comparative properties and localization of porcine jejunal adenylate cyclase (1978), Can. J. Biochem., 56, 280-286.
[Wedner 1977] Wedner, H.J.; Parker, C.W. Adenylate cyclase activity in lymphocyte subcellular fractions. Characterization of a nuclear adenylate cyclase (1977), Biochem. J., 162, 483-491.
[Braun 1991] Braun, T. Purification of soluble form of adenylyl cyclase from testes (1991), Methods Enzymol., 195, 130-136.
[Herman 1976] Herman, C.A.; Zahler, W.L.; Doak, G.A.; Campbell, B.J. Bull sperm adenylate cyclase: localization and partial characterization (1976), Arch. Biochem. Biophys., 177, 622-629.
[Tao 1974] Tao, M. Preparation and properties of adenylate cyclase from Escherichia coli (1974), Methods Enzymol., 38C, 155-160.
[Drummond 1974] Drummond, G.I.; Severson, D.L. Preparation and characterization of adenylate cyclase from heart and skeletal muscle (1974), Methods Enzymol., 38C, 143-149.
[Takai 1974] Takai, K.; Kurashina, Y.; Suzuki-Hori, C.; Okamoto, H.; Hayaishi, O. Adenylate cyclase from Brevibacterium liquefaciens. I. Purification, crystallization, and some properties (1974), J. Biol. Chem., 249, 1965-1972.
[Feinstein 1991] Feinstein, P.G.; Schrader, K.A.; Bakalyar, H.A.; Tang, W-J.; Krupinski, J.; Gilman, A.G.; Reed, R.R. Molecular cloning and characterization of a Ca2+/calmodulin-insensitive adenylyl cyclase from rat brain (1991), Proc. Natl. Acad. Sci. USA, 88, 10173-10177.
[Tang 1991] Tang, W.J.; Krupinski, J.; Gilman, A.G. Expression and characterization of calmodulin-activated (type I) adenylylcyclase (1991), J. Biol. Chem., 266, 8595-8603.
[Sethi 1993] Sethi, R.; Dhalla, K.S.; Shah, K.R.; Dhalla, N.S. Characterization of adenylyl cyclase in heart sarcolemma in the absence or presence of alamethicin (1993), Mol. Cell. Biol., 119, 185-193.
[Wolff 1980] Wolff, J.; Cook, G.H.; Goldhammer, A.R.; Berkkowitz, S.A. Calmodulin activates prokaryotic adenylate cyclase (1980), Proc. Natl. Acad. Sci. USA, 77, 3841-3844.
[Ide 1971] Ide, M. Adenyl cyclase of bacteria (1971), Arch. Biochem. Biophys., 144, 262-268.
[Kirkham 1993] Kirkham, D.M.; Henley, J.M. Characterization of adenylyl cyclase in goldfish brain (1993), Biochem. Pharmacol., 46, 1559-1563.
[Defer 2000] Defer, N.; Best-Belpomme, M.; Hanoune, J. Tissue specificity and physiological relevance of various isoforms of adenylyl cyclase (2000), Am. J. Physiol., 279, F400-F416.
[Kanacher 2002] Kanacher, T.; Schultz, A.; Linder, J.U.; Schultz, J.E. A GAF-domain-regulated adenylyl cyclase from Anabaena is a self-activating cAMP switch (2002), EMBO J., 21, 3672-3680.
[Gallay 2004] Gallay, J.; Vincent, M.; Li de la Sierra, I.M.; Munier-Lehmann, H.; Renouard, M.; Sakamoto, H.; Barzu, O.; Gilles, A.M. Insight into the activation mechanism of Bordetella pertussis adenylate cyclase by calmodulin using fluorescence spectroscopy (2004), Eur. J. Biochem., 271, 821-833.
[Shenoy 2003] Shenoy, A.R.; Srinivasan, N.; Subramaniam, M.; Visweswariah, S.S. Mutational analysis of the Mycobacterium tuberculosis Rv1625c adenylyl cyclase: residues that confer nucleotide specificity contribute to dimerization (2003), FEBS Lett., 545, 253-259.
[Kasahara 2001] Kasahara, M.; Unno, T.; Yashiro, K.; Ohmori, M. CyaG, a novel cyanobacterial adenylyl cyclase and a possible ancestor of mammalian guanylyl cyclases (2001), J. Biol. Chem., 276, 10564-10569.
[Jaiswal 2001] Jaiswal, B.S.; Conti, M. Identification and functional analysis of splice variants of the germ cell soluble adenylyl cyclase (2001), J. Biol. Chem., 276, 31698-31708.
[Reddy 2001] Reddy, S.K.; Kamireddi, M.; Dhanireddy, K.; Young, L.; Davis, A.; Reddy, P.T. Eukaryotic-like adenylyl cyclases in Mycobacterium tuberculosis H37Rv: cloning and characterization (2001), J. Biol. Chem., 276, 35141-35149.
[D'Angelo 2002] D'Angelo, M.A.; Montagna, A.E.; Sanguineti, S.; Torres, H.N.; Flawia, M.M. A Novel Calcium-stimulated Adenylyl Cyclase from Trypanosoma cruzi, Which Interacts with the Structural Flagellar Protein Paraflagellar Rod (2002), J. Biol. Chem., 277, 35025-35034.
[Litvin 2003] Litvin, T.N.; Kamenetsky, M.; Zarifyan, A.; Buck, J.; Levin, L.R. Kinetic Properties of "Soluble" Adenylyl Cyclase. Synergism between calcium and bicarbonate (2003), J. Biol. Chem., 278, 15922-15926.
[Muhia 2003] Muhia, D.K.; Swales, C.A.; Eckstein-Ludwig, U.; Saran, S.; Polley, S.D.; Kelly, J.M.; Schaap, P.; Krishna, S.; Baker, D.A. Multiple splice variants encode a novel adenylyl cyclase of possible plastid origin expressed in the sexual stage of the malaria parasite Plasmodium falciparum (2003), J. Biol. Chem., 278, 22014-22022.
[Tada 2001] Tada, T.; Sekimoto, H.; Ohmori, M. Biochemical characterization of an adenylate cyclase, CyaB1, in the cyanobacterium Anabaena sp. strain PCC 7120 (2001), J. Plant Res., 114, 387-394.
[Rhee 2000] Rhee, M.H.; Nevo, I.; Avidor-Reiss, T.; Levy, R.; Vogel, Z. Differential superactivation of adenylyl cyclase isozymes after chronic activation of the CB1 cannabinoid receptor (2000), Mol. Pharmacol., 57, 746-752.
[Bernatchez 2003] Bernatchez, R.; Belkacemi, L.; Rassart, E.; Daoud, G.; Simoneau, L.; Lafond, J. Differential expression of membrane and soluble adenylyl cyclase isoforms in cytotrophoblast cells and syncytiotrophoblasts of human placenta (2003), Placenta, 24, 648-657.
[Buck 1999] Buck, J.; Sinclair, M.L.; Schapal, L.; Cann, M.J.; Levin, L.R. Cytosolic adenylyl cyclase defines a unique signaling molecule in mammals (1999), Proc. Natl. Acad. Sci. USA, 96, 79-84.
[Asboth 2001] Asboth, G.; Price, S.A.; Bellinger, J.; Ledger, W.; Barlow, D.H.; Bernal, A.L. Characterization of adenylyl cyclases in cultured human granulosa cells (2001), Reproduction, 121, 217-228.
[Tesmer 1999] Tesmer, J.J.G.; Sunahara, R.K.; Johnson, R.A.; Gosselin, G.; Gilman, A.G.; Sprang, S.R. Two-metal-ion catalysis in adenylyl cyclase (1999), Science, 285, 756-760.
[Fabbri 2006] Fabbri, E.; Capuzzo, A. Adenylyl cyclase activity and its modulation in the gills of Mytilus galloprovincialis exposed to Cr6+ and Cu2+ (2006), Aquat. Toxicol., 76, 59-68.
[Gille 2005] Gille, A.; Guo, J.; Mou, T.C.; Doughty, M.B.; Lushington, G.H.; Seifert, R. Differential interactions of G-proteins and adenylyl cyclase with nucleoside 5'-triphosphates, nucleoside 5'-[g-thio]triphosphates and nucleoside 5'-[b,g-imido]triphosphates (2005), Biochem. Pharmacol., 71, 89-97.
[Jaleel 2004] Jaleel, M.; Shenoy, A.R.; Visweswariah, S.S. Tyrphostins Are Inhibitors of Guanylyl and Adenylyl Cyclases (2004), Biochemistry, 43, 8247-8255.
[Shenoy 2005] Shenoy, A.R.; Srinivas, A.; Mahalingam, M.; Visweswariah, S.S. An adenylyl cyclase pseudogene in Mycobacterium tuberculosis has a functional ortholog in Mycobacterium avium (2005), Biochimie, 87, 557-563.
[Masuda 2004] Masuda, S.; Ono, T.a. Biochemical characterization of the major adenylyl cyclase, Cya1, in the cyanobacterium Synechocystis sp. PCC 6803 (2004), FEBS Lett., 577, 255-258.
[Masuda 2005] Masuda, S.; Ono, T.a. Adenylyl cyclase activity of Cya1 from the cyanobacterium Synechocystis sp. strain PCC 6803 is inhibited by bicarbonate (2005), J. Bacteriol., 187, 5032-5035.
[Ketkar 2006] Ketkar, A.D.; Shenoy, A.R.; Ramagopal, U.A.; Visweswariah, S.S.; Suguna, K. A Structural Basis for the Role of Nucleotide Specifying Residues in Regulating the Oligomerization of the Rv1625c Adenylyl Cyclase from M. tuberculosis (2006), J. Mol. Biol., 356, 904-916.
[Paunescu 2008] Paunescu, T.G.; Da Silva, N.; Russo, L.M.; McKee, M.; Lu, H.A.; Breton, S.; Brown, D. Association of soluble adenylyl cyclase with the V-ATPase in renal epithelial cells (2008), Am. J. Physiol. Renal Physiol., 294, F130-F138.
[Beltran 2007] Beltran, C.; Vacquier, V.D.; Moy, G.; Chen, Y.; Buck, J.; Levin, L.R.; Darszon, A. Particulate and soluble adenylyl cyclases participate in the sperm acrosome reaction (2007), Biochem. Biophys. Res. Commun., 358, 1128-1135.
[Hammer 2006] Hammer, A.; Hodgson, D.R.; Cann, M.J. Regulation of prokaryotic adenylyl cyclases by CO2 (2006), Biochem. J., 396, 215-218.
[Diel 2008] Diel, S.; Beyermann, M.; Navarro Llorens, J.M.; Wittig, B.; Kleuss, C. Two Interaction Sites on Mammalian Adenylyl Cyclase Type I and II: modulation by calmodulin and Gbetagamma (2008), Biochem. J., 411, 449-456.
[Kolachala 2006] Kolachala, V.L.; Obertone, T.S.; Wang, L.; Merlin, D.; Sitaraman, S.V. Adenosine 2b receptor (A2bR) signals through adenylate cyclase (AC) 6 isoform in the intestinal epithelial cells (2006), Biochim. Biophys. Acta, 1760, 1102-1108.
[Linder 2006] Linder, J.U. Class III adenylyl cyclases: molecular mechanisms of catalysis and regulation (2006), Cell. Mol. Life Sci., 63, 1736-1751.
[Xie 2006] Xie, F.; Garcia, M.A.; Carlson, A.E.; Schuh, S.M.; Babcock, D.F.; Jaiswal, B.S.; Gossen, J.A.; Esposito, G.; van Duin, M.; Conti, M. Soluble adenylyl cyclase (sAC) is indispensable for sperm function and fertilization (2006), Dev. Biol., 296, 353-362.
[Beazely 2006] Beazely, M.A.; Watts, V.J. Regulatory properties of adenylate cyclases type 5 and 6: A progress report (2006), Eur. J. Pharmacol., 535, 1-12.
[Abdel Motaal 2006] Abdel Motaal, A.; Tews, I.; Schultz, J.E.; Linder, J.U. Fatty acid regulation of adenylyl cyclase Rv2212 from Mycobacterium tuberculosis H37Rv (2006), FEBS J., 273, 4219-4228.
[Shenoy 2006] Shenoy, A.R.; Visweswariah, S.S. Mycobacterial adenylyl cyclases: biochemical diversity and structural plasticity (2006), FEBS Lett., 580, 3344-3352.
[Ortiz-Capisano 2007a] Ortiz-Capisano, M.C.; Ortiz, P.A.; Harding, P.; Garvin, J.L.; Beierwaltes, W.H. Decreased intracellular calcium stimulates renin release via calcium-inhibitable adenylyl cyclase (2007), Hypertension, 49, 162-169.
[Ortiz-Capisano 2007b] Ortiz-Capisano, M.C.; Ortiz, P.A.; Harding, P.; Garvin, J.L.; Beierwaltes, W.H. Adenylyl cyclase isoform v mediates renin release from juxtaglomerular cells (2007), Hypertension, 49, 618-624.
[Willoughby 2006] Willoughby, D.; Cooper, D.M. Ca2+ stimulation of adenylyl cyclase generates dynamic oscillations in cyclic AMP (2006), J. Cell Sci., 119, 828-836.
[Findeisen 2007] Findeisen, F.; Linder, J.U.; Schultz, A.; Schultz, J.E.; Bruegger, B.; Wieland, F.; Sinning, I.; Tews, I. The structure of the regulatory domain of the adenylyl cyclase Rv1264 from Mycobacterium tuberculosis with bound oleic acid (2007), J. Mol. Biol., 369, 1282-1295.
[Wachten 2006] Wachten, S.; Schlenstedt, J.; Gauss, R.; Baumann, A. Molecular identification and functional characterization of an adenylyl cyclase from the honeybee (2006), J. Neurochem., 96, 1580-1590.
[Nawoschik 2007] Nawoschik, S.P.; Olsen, M.; Smith, D.L.; Khawaja, X. Stable expression of adenylyl cyclase 2 leads to the functional rescue of human 5-HT6 receptor in a CHODUKX cell line (2007), J. Pharmacol. Toxicol. Methods, 55, 323-331.
[Mou 2006] Mou, T.C.; Gille, A.; Suryanarayana, S.; Richter, M.; Seifert, R.; Sprang, S.R. Broad specificity of mammalian adenylyl cyclase for interaction with 2,3-substituted purine- and pyrimidine nucleotide inhibitors (2006), Mol. Pharmacol., 70, 878-886.
[Goettle 2007] Goettle, M.; Dove, S.; Steindel, P.; Shen, Y.; Tang, W.J.; Geduhn, J.; Koenig, B.; Seifert, R. Molecular analysis of the interaction of Bordetella pertussis adenylyl cyclase with fluorescent nucleotides (2007), Mol. Pharmacol., 72, 526-535.
[Lastro 2006] Lastro, M.; Collins, S.; Currie, W.B. Adenylyl cyclases in oocyte maturation: a characterization of AC isoforms in bovine cumulus cells (2006), Mol. Reprod. Dev., 73, 1202-1210.
[Antoni 2006] Antoni, F.A.; Wiegand, U.K.; Black, J.; Simpson, J. Cellular localisation of adenylyl cyclase: a post-genome perspective (2006), Neurochem. Res., 31, 287-295.
[Willoughby 2007] Willoughby, D.; Cooper, D.M. Organization and Ca2+ regulation of adenylyl cyclases in cAMP microdomains (2007), Physiol. Rev., 87, 965-1010.
[Sinha 2007] Sinha, S.C.; Sprang, S.R. Structure, mechanism, regulation and evolution of class III nucleotidyl cyclases (2007), Rev. Physiol. Biochem. Pharmacol., 157, 105-140.
[Krishnan 2008] Krishnan, V.; Graham, A.; Mazei-Robison, M.S.; Lagace, D.C.; Kim, K.S.; Birnbaum, S.; Eisch, A.J.; Han, P.L.; Storm, D.R.; Zachariou, V.; Nestler, E.J. Calcium-sensitive adenylyl cyclases in depression and anxiety: behavioral and biochemical consequences of isoform targeting (2008), Biol. Psychiatry, 64, 336-343.
[Xu 2008] Xu, X.L.; Lee, R.T.; Fang, H.M.; Wang, Y.M.; Li, R.; Zou, H.; Zhu, Y.; Wang, Y. Bacterial peptidoglycan triggers Candida albicans hyphal growth by directly activating the adenylyl cyclase Cyr1p (2008), Cell Host Microbe, 4, 28-39.
[Kloster 2008] Kloster, M.M.; Hafte, T.T.; Moltzau, L.R.; Naderi, E.H.; Dahle, M.K.; Skalhegg, B.S.; Gaudernack, G.; Levy, F.O.; Naderi, S.; Blomhoff, H.K. EBV infection renders B cells resistant to growth inhibition via adenylyl cyclase (2008), Cell. Signal., 20, 1169-1178.
[Mann 2008] Mann, L.; Heldman, E.; Shaltiel, G.; Belmaker, R.H.; Agam, G. Lithium preferentially inhibits adenylyl cyclase V and VII isoforms (2008), Int. J. Neuropsychopharmacol., 11, 533-539.
[Jiang 2008] Jiang, L.I.; Collins, J.; Davis, R.; Fraser, I.D.; Sternweis, P.C. Regulation of cAMP responses by the G12/13 pathway converges on adenylyl cyclase VII (2008), J. Biol. Chem., 283, 23429-23439.
[Jackson 2009] Jackson, C.R.; Chaurasia, S.S.; Zhou, H.; Haque, R.; Storm, D.R.; Michael Iuvone, P. Essential roles of dopamine D4 receptors and the type 1 adenylyl cyclase in photic control of cyclic AMP in photoreceptor cells (2009), J. Neurochem., 109, 148-157.
[Moore 2008] Moore, S.W.; Lai Wing Sun, K.; Xie, F.; Barker, P.A.; Conti, M.; Kennedy, T.E. Soluble adenylyl cyclase is not required for axon guidance to netrin-1 (2008), J. Neurosci., 28, 3920-3924.
[Wang 2008] Wang, H.; Wu, L.J.; Zhang, F.; Zhuo, M. Roles of calcium-stimulated adenylyl cyclase and calmodulin-dependent protein kinase IV in the regulation of FMRP by group I metabotropic glutamate receptors (2008), J. Neurosci., 28, 4385-4397.
[Zhang 2008] Zhang, M.; Moon, C.; Chan, G.C.; Yang, L.; Zheng, F.; Conti, A.C.; Muglia, L.; Muglia, L.J.; Storm, D.R.; Wang, H. Ca-stimulated type 8 adenylyl cyclase is required for rapid acquisition of novel spatial information and for working/episodic-like memory (2008), J. Neurosci., 28, 4736-4744.
[Vonk 2008] Vonk, A.; Reinart, R.; Rinken, A. Modulation of adenylyl cyclase activity in rat striatal homogenate by dopaminergic receptors (2008), J. Pharmacol. Sci., 108, 63-70.
[Lomovatskaya 2008] Lomovatskaya, L.A.; Romanenko, A.S.; Filinova, N.V. Plant adenylate cyclases (2008), J. Recept. Signal Transduct. Res., 28, 531-542.
[Martin 2009] Martin, A.C.; Willoughby, D.; Ciruela, A.; Ayling, L.J.; Pagano, M.; Wachten, S.; Tengholm, A.; Cooper, D.M. Capacitative Ca2+ entry via Orai1 and STIM1 regulates adenylyl cyclase type 8 (2009), Mol. Pharmacol., 75, 830-842.
[Ristori 2008] Ristori, C.; Ferretti, M.E.; Pavan, B.; Cervellati, F.; Casini, G.; Catalani, E.; Dal Monte, M.; Biondi, C. Adenylyl cyclase/cAMP system involvement in the antiangiogenic effect of somatostatin in the retina. Results from transgenic mice (2008), Neurochem. Res., 33, 1247-1255.
[Mostany 2008] Mostany, R.; Diaz, A.; Valdizan, E.M.; Rodriguez-Munoz, M.; Garzon, J.; Hurle, M.A. Supersensitivity to mu-opioid receptor-mediated inhibition of the adenylyl cyclase pathway involves pertussis toxin-resistant Galpha protein subunits (2008), Neuropharmacology, 54, 989-997.
[Dwivedi 2008] Dwivedi, Y.; Pandey, G.N. Adenylyl cyclase-cyclicAMP signaling in mood disorders: Role of the crucial phosphorylating enzyme protein kinase A (2008), Neuropsychiatr. Disease Treat., 4, 161-176.
[Farrell 2008b] Farrell, J.; Ramos, L.; Tresguerres, M.; Kamenetsky, M.; Levin, L.R.; Buck, J. Somatic soluble adenylyl cyclase isoforms are unaffected in Sacy tm1Lex/Sacy tm1Lex knockout mice (2008), PLoS ONE, 3, e3251.
[Ryzhov 2009] Ryzhov, S.; Zaynagetdinov, R.; Goldstein, A.E.; Matafonov, A.; Biaggioni, I.; Feoktistov, I. Differential role of the carboxy-terminus of the A(2B) adenosine receptor in stimulation of adenylate cyclase, phospholipase Cbeta, and interleukin-8 (2009), Purinergic Signal., 5, 289-298.
[Mou 2009] Mou, T.C.; Masada, N.; Cooper, D.M.; Sprang, S.R. Structural basis for inhibition of mammalian adenylyl cyclase by calcium (2009), Biochemistry, 48, 3387-3397.
[Bennun 2010] Bennun, A. Characterization of the norepinephrine-activation of adenylate cyclase suggests a role in memory affirmation pathways Overexposure to epinephrine inactivates adenylate cyclase, a causal pathway for stress-pathologies (2010), BioSystems, 100, 87-93.
[Goettle 2009] Goettle, M.; Geduhn, J.; Koenig, B.; Gille, A.; Hoecherl, K.; Seifert, R. Characterization of mouse heart adenylyl cyclase (2009), J. Pharmacol. Exp. Ther., 329, 1156-1165.
[Hasanuzzaman 2010] Hasanuzzaman, M.; Yoshimura, M. Effects of straight chain alcohols on specific isoforms of adenylyl cyclase (2010), Alcohol. Clin. Exp. Res., 34, 743-749.
[Gallagher 2011] Gallagher, D.T.; Kim, S.K.; Robinson, H.; Reddy, P.T. Active-site structure of class IV adenylyl cyclase and transphyletic mechanism (2011), J. Mol. Biol., 405, 787-803.
[Fulcher 2010] Fulcher, N.B.; Holliday, P.M.; Klem, E.; Cann, M.J.; Wolfgang, M.C. The Pseudomonas aeruginosa Chp chemosensory system regulates intracellular cAMP levels by modulating adenylate cyclase activity (2010), Mol. Microbiol., 76, 889-904.
[Erdorf 2011] Erdorf, M.; Seifert, R. Pharmacological characterization of adenylyl cyclase isoforms in rabbit kidney membranes (2011), Naunyn Schmiedebergs Arch. Pharmacol., 383, 357-372.
[Pinto 2011] Pinto, C.; Lushington, G.H.; Richter, M.; Gille, A.; Geduhn, J.; Koenig, B.; Mou, T.C.; Sprang, S.R.; Seifert, R. Structure-activity relationships for the interactions of 2'- and 3'-(O)-(N-methyl)anthraniloyl-substituted purine and pyrimidine nucleotides with mammalian adenylyl cyclases (2011), Biochem. Pharmacol., 82, 358-370.
[Salazar 2012] Salazar, E.; Bank, E.M.; Ramsey, N.; Hess, K.C.; Deitsch, K.W.; Levin, L.R.; Buck, J. Characterization of Plasmodium falciparum adenylyl cyclase-beta and its role in erythrocytic stage parasites (2012), PLoS ONE, 7, e39769.
[Barott 2013] Barott, K.L.; Helman, Y.; Haramaty, L.; Barron, M.E.; Hess, K.C.; Buck, J.; Levin, L.R.; Tresguerres, M. High adenylyl cyclase activity and in vivo cAMP fluctuations in corals suggest central physiological role (2013), Sci. Rep., 3, 1379.